TROAP: pathway-derived functional interactions
Reactome functional interaction network. Organism: Homo sapiens.

- TROAP is acted on by [expression control] E2F4.